Organism: Thermococcus kodakarensis (strain ATCC BAA-918 / JCM 12380 / KOD1) (Pyrococcus kodakaraensis (strain KOD1))

Member: Arginine synthetase ArcE, gene arcE (TK2200), UniProt Q5JHM5, EC 6.3.-.-
  L-arginine + ADP + phosphate + H(+) <=> L-citrulline + NH4(+) + ATP [RHEA:79571] PMID:38602916
  Cofactors: Mg(2+)
  Function: Arginine deiminase involved in an arginine synthetase pathway, which provides citrulline and ornithine, the precursors for proline biosynthesis (PubMed:38602916). Catalyzes the conversion of L-arginine to citrulline while conserving the energy of arginine deimination to generate ATP from ADP and free phosphate (PubMed:38602916). Is specific toward L-arginine and cannot use D-arginine, agmatine, guanidine, L-alanine-L-arginine dipeptide and L-arginine-L-alanine dipeptide (PubMed:38602916). Can also use CDP, GDP or UDP, with lower activity (38%, 8.4% and 13.3%, respectively) (PubMed:38602916). The enzyme can also catalyze the reverse reaction: the ATP-dependent generation of arginine from citrulline in a single reaction by using free ammonia, without the requirement of aspartic acid (PubMed:38602916). In vivo, most likely functions in the arginine catabolism to produce citrulline for proline biosynthesis while also generating ATP, but it can also contribute to arginine biosynthesis when the necessary precursors such as citrulline are abundant (PubMed:38602916).
  Evidence for the pathway: curator inference (PMID:38602916)

Pathway: L-arginine degradation (amino-acid degradation) in Thermococcus kodakarensis (strain ATCC BAA-918 / JCM 12380 / KOD1) (Pyrococcus kodakaraensis (strain KOD1)).
